Automatic matches of the figure's words to Homo sapiens gene names (unchecked): HMGB1, TLR4, TIRAP, MYD88, BTK, SMAD3

Caption: Oxidative stress-induced activation of AP-1 in an ASK1-dependent manner induces TGF-β and galectin-9 expression. THP-1 cells were treated with the Toll-like receptor 4 (TLR4) ligand, high mobility group box 1 (HMGB1), for 24 h. TLR4 mediates activation of NADPH oxidase using myeloid differentiation factor 88 (MyD88), TLR4 TIR domain-associated protein (TIRAP) and Bruton’s tyrosine kinase (Btk). Activation of Btk by MyD88 and TIRAP leads to Btk-dependent phosphorylation of phospholipase C (PLC, mainly isoform 1γ), which triggers activation of protein kinase C alpha (PKCα). PKCα activates NADPH oxidase which produces superoxide anion radical, activating the ASK1 pathway and activation of AP-1 transcription factor. The scheme is shown in panel (A). THP-1 cells were exposed for 24 h to 1 μg/ml HMGB1 with or without pre-treatment with 30 μM DPI (NADPH oxidase inhibitor), 1 μM SR11302 (AP-1 inhibitor) or transfection with dominant-negative isoform of ASK1 (ΔN-ASK1). Levels of secreted TGF-β and galectin-9 were measured by ELISA (B). Data are shown as mean values ± SEM of four independent experiments. * - p < 0.05 and ** - p < 0.01 vs control.
Paper: Transforming growth factor beta type 1 (TGF-β) and hypoxia-inducible factor 1 (HIF-1) transcription complex as master regulators of the immunosuppressive protein galectin-9 expression in human cancer and embryonic cells. Anette Teo Hansen Selnø, et al. Aging (Albany NY). 2020 Dec 15;12(23):23478-23496. PMC7762483, F5
Pathway figure: Oxidative stress-induced activation of AP-1 in an ASK1-dependent manner induces TGFB and galectin-9 expression
